Isoliquiritin
KEGG compound C16978

Properties:
* Formula: C21H22O9
* Exact mass: 418.1264
* Mol weight: 418.39

Classification:
* Lipids > PK  Polyketides > PK12 Flavonoids > PK1212 Chalcones and dihydrochalcones
* Glycosides > O-glycosides > Chalcone glycosides

Cross-references:
* CAS: 5041-81-6
* PubChem: 96023464
* ChEBI: 80839
* LIPIDMAPS: LMPK12120021
* KNApSAcK: C00007184
* J-GLOBAL: J27.434H
